Alternatively Spliced Landscape of PPARG mRNA in Podocytes Is Distinct from Adipose Tissue
Alternatively Spliced Landscape of PPARγ mRNA in Podocytes Is Distinct from Adipose Tissue. Claire Bryant, et al. Cells. 2022 Nov;11(21):3455. PMC9653906, F4

Illustration Describing the Roles of PPARγ1 and 2 Isoforms. Schematic of the suggested roles of PPARγ 1 and 2 forms in regulating podocyte/glomerular disease specific effects (right panel) vs. metabolic/systemic and adipogenic effects (left panel). PPARγ agonism plays a well-established role in the setting of treatment of Type II Diabetes, and treatment with its agonists, thiazolidinediones (TZDs), leads to increased (‘a’ pathway) insulin sensitivity and glycemic control [,]. However, these beneficial effects are also accompanied with adverse effects (‘a’ pathway), such as increased cholesterol, adipogenesis and decreased osteoblastogenesis []. TZDs or PPARγ agonists have now been demonstrated to reduce podocyte injury (‘b’ pathway) by enhancing their viability and cytoskeletal integrity and decreasing apoptosis [,,,,]. A few pathways involved in this process include crosstalk with the glucocorticoid receptor (GR), decreased caspase-3 activity and decreased TRPC6 expression. Gain of PPARγ activity or its activation by TZDs (‘c’ pathway) has been shown to reduce proteinuria and glomerulosclerosis in various animal models of glomerular disease, such as 5/6 nephrectomy (Nx), minimal change disease (MCD), focal segmental glomerulosclerosis (FSGS) and glomerulonephritis (GN) [,,,,,,,,,]. On the other hand, loss of PPARγ in podocyte specific Pparg KO mouse (‘d’ pathway) has demonstrated exacerbation of glomerular injury and proteinuria in animal disease models of FSGS and GN [,,,,]. Analysis of the podocyte vs. adipose tissue specific expression of genes downstream of PPARγ containing putative or identified PPREs () informs us that these downstream effects in podocytes/glomeruli are likely directed by the PPARγ1 splice variant, distinct from the adipocyte-regulatory γ2 variant.
